D-alanine biosynthesis in Clostridium novyi (strain NT)

Class: Amino-acid biosynthesis

Sub-pathway: D-alanine from L-alanine
Step 1 of 1: Alanine racemase, gene alr (NT01CX_1264), UniProt A0PY95, EC 5.1.1.1
  L-alanine = D-alanine [RHEA:20249]
  Cofactors: pyridoxal 5'-phosphate
  Evidence for the pathway: by sequence model
